2,3,7,8-tetrachlorodibenzofuran
Rattus norvegicus, Comparative Toxicogenomics Database, MeSH C014211

2,3,7,8-tetrachlorodibenzofuran results in decreased expression of mRNA:
- Aak1, Abca5, Abca9, Abcc2, Abcc6, Abcc9, Abhd17b, Ablim3, Acaca, Acan, Acat2, Acat2l1, Accsl, Ache, Ackr2, Acot7, Acp1, Acsbg1, Acsl4, Acta1, Acta2, Actb, Actc1, Actg2, Actl10, Actn2, Adad2, Adam12, Adam22, Adamts17, Adamts18, Adamts20, Adamts3, Adamts5, Adamts6, Adamts8, Adarb2, Adcy3, Adcy8, Adcy9, Adcyap1, Adgrb3, Adgrl3, Adgrv1, Afap1l2, Aff2, Aff3, Agap1, Agap2, Agmo, Ago2, Ago3, Agt, Ahnak, Aim2, Ak4, Ak5, Akap12, Akap17a, Akap6, Alas1, Aldh1l1, Aldh1l2, Aldoa, Alpk3, Ammecr1, Ampd1, Amz1, Ank2, Ankrd1, Ankrd34a, Ankrd34c, Ankrd44, Ankrd61, Anks1b, Ano5, Aopep, Aox4, Ap1s2, Ap3s1, Apba1, Apba2, Apc2, Apcdd1, Apobec2, Apoc4, Apod, Apoe, Aqp4, Ar, Arhgap15, Arhgap23, Arhgef10l, Arhgef26, Arhgef4, Arid1b, Armc3, Arrb1, Arrb2, Art3, Asb12, Asb18, Asb2, Asb5, Ascc3, Ascl2, Asgr1, Aspdh, Aspn, Asrgl1, Astn2, Asxl3, Atg10, Atp13a3, Atp1a2, Atp1a3, Atp1b4, Atp2b2, Atp5pb, Atp7b, Atp8b1, Atp8b3, Atrx, Avpr1a, B3gat2, B3gnt4, B3gnt5, B3gnt6, B4galnt1, Bach2, Baiap2, Bcan, Bcas1, Bdnf, Begain, Bend4, Bend6, Bicd1, Birc6, Bloc1s1, Blvrb, Bmerb1, Bmp7, Bmp8b, Bmpr2, Bnc2, Bok, Bola2, Braf, Brinp3 (PMID 32109520)
- Btbd9, C16h10orf71, C1h11orf24, C1ql1, C1ql2, C1ql3, C1qtnf3, C1qtnf4, C1qtnf9, C2cd4c, C4bpb, C5h8orf34, Cabp1, Cacna1c, Cacna1d, Cacna1e, Cacna2d2, Cacna2d3, Cacnb4, Cacng2, Cacng3, Cadm2, Cadm3, Cadm4, Calb2, Calm2, Calm3, Camk2d, Camk2n2, Camkk2, Camkv, Cap2, Capn6, Ca7, Cask, Casq1, Casq2, Cav3, Cavin4, Cbs, Cbx3, Ccdc141, Ccdc152, Ccdc166, Ccdc184, Ccdc50, Ccdc6, Cck, Ccl21, Ccn3, Ccnc, Ccser2, Cd99, Cdc42bpa, Cdc42ep2, Cdc73, Cdh10, Cdh12, Cdh13, Cdh15, Cdh19, Cdh7, Cdk14, Cdk17, Cdk5rap2, Cdk6, Cdkl1, Cdkn1a, Cdkn1b, Celf2, Cemip, Cers6, Cfap68, Cfap90, Cfl1, Cgref1, Chac1, Chad, Chat, Chd9, Chm, Chmp6, Chodl, Chrm2, Chrm5, Chst1, Chst11, Chsy3, Cidec, Ckb, Clasp1, Clcn4, Clcn5, Cldn5, Clec16a, Clec2l, Clec3a, Clgn, Clpb, Cltc, Clvs1, Cmtm5, Cmya5, Cnbd1, Cngb3, Cnksr2, Cnmd, Cnnm2, Cnot6l, Cnp, Cntn4, Cntn5, Cntn6, Cntnap5b, Col10a1, Col1a2, Col20a1, Col2a1, Col9a1, Colgalt2, Comp, Coro1a, Coro1c, Cox6b1-ps1, Cpa6, Cpeb2, Cpeb4, Cplx1, Cpne2, Cpne6, Cpne8, Cpsf6, Creb1, Creb5, Crebbp, Crim1, Cryab, Crybg3, Csdc2, Csde1, Csf2ra, Csf2rb, Csmd3, Csnk1g1, Csrnp3, Ctnna3, Ctnnd2, Ctsw, Cttn, Ctxn2 (PMID 32109520)
- Cubn, Cxadr, Cxcl9, Cycs, Cyp26b1, Cyp4f1, Cyp51, Cyyr1, Dach2, Dbx2, Dcdc2a, Dctpp1, Dcun1d1, Dcun1d3, Dcxr, Ddr2, Ddx43, Defb1, Defb10, Dennd4a, Deptor, Des, Dgkb, Dgkh, Dgki, Dhcr24, Dhrs7c, Diras1, Dis3l2, Disp3, Dkc1, Dkk2, Dleu7, Dlx1, Dmd, Dmrtb1, Dmxl2, Dnah12, Dner, Dnm3, Doc2a, Dock3, Dock4, Dock5, Dock8, Dock9, Dohh, Dok5, Dok6, Dok7, Dpf1, Dpf3, Dpp10, Dpp4, Dpyd, Dpysl3, Dpysl5, Dusp23, Dusp29, Dym, Dysf, Ebf1, Ebf3, Edil3, Eea1, Eef1a2, Efcab3, Efhd2, Efna2, Efna3, Efna5, Egfr, Egr3, Ehbp1l1, Eif5b, Eif5b-ps1, Elavl3, Elf5, Elfn1, Elfn2, Eloc, Emd, Emx1, En2, Eno1, Eno3, Enpp6, Epg5, Epha10, Epha3, Epha5, Epha8, Ephb2, Ephx3, Erbb4, Erc1, Esrrb, Esrrg, Etl4, Etnk1, Etnk2, Eya3, Faap100, Fabp5, Fabp7, Fads3, Faim2, Fam131b, Fam131c, Fam135b, Fam163b, Fam184b, Fam193a, Fam43b, Fap, Farp2, Fat3, Fbln7, Fbxo30, Fcho2, Fcrl1, Fdft1, Fer, Fev, Fez1, Fgfbp3, Fgfr3, Fhl1, Fhod3, Fli1, Flna, Flnb, Flnc, Flrt2, Flt1, Fndc1, Fndc3b, Fndc3c1, Fosl2, Foxb1, Foxn3, Foxo1, Foxp1, Foxp2, Frem1, Fry, Fryl, Fsd1l, Fsd2, Fst (PMID 32109520)
- Fstl4, Fstl5, Fxr1, Fxyd7, Gab2, Gabbr2, Gabra3, Gabra5, Gabrb1, Gabrb3, Gad1, Gad2, Gal3st3, Gale, Gan, Gap43, Gapdh, Gatm, Gbx2, Gchfr, Gdpd5, Gfap, Gfi1, Gfod1, Ghrh, Gja4, Gjc3, Gjd4, Gkn2, Gldn, Gli2, Gli3, Glipr2, Glra1, Glra2, Glrb, Gls, Glt1d1, Glul, Gmds, Gna11, Gnaq, Gnb1, Gpatch2, Gpm6a, Gpr135, Gpr26, Gpr3, Gpsm3, Gpt2, Grem2, Gria1, Gria3, Gria4, Grid1, Grik2, Grik3, Grin1, Grin2b, Grin2d, Grin3a, Grip1, Grip2, Grm1, Grm2, Grm3, Grm5, Grm7, Grm8, Gstm1, Gulp1, Gzmk, Hapln1, Hbegf, Hcfc1, Hcn1, Hdac4, Hecw1, Hecw2, Helz, Hepacam, Herc2, Hes5, Hes7, Hint1-ps1, Hipk2, Hk2, Hmgb1l5, Hmgcs1, Hnmt, Hnrnpab, Homer1, Hormad1, Hoxb3, Hoxc4, Hoxd3, Hpca, Hrc, Hs3st2, Hs3st5, Hs6st2, Hsd17b7, Hspb1, Hspb7, Htr1a, Htr2a, Htr4, Htr7, Htt, Huwe1, Hycc2, Idh1, Idi1, Ifit1bl, Igf1r, Igf2bp3, Iglon5, Igsf11, Igsf9b, Il10ra, Il17b, Il17rb, Il17rd, Il17re, Il20ra, Il34, Ildr2, Ina, Ino80d, Inpp4b, Insc, Ip6k3, Iqgap2, Irak2, Irs1, Irx1, Irx2, Irx4, Itga1, Itga2, Itga7, Itga9, Itgav, Itgb1bp2, Itgb4, Itgb8, Itpk1, Itpr1, Jazf1, Jph3 (PMID 32109520)
- Jph4, Jsrp1, Kalrn, Kbtbd12, Kcna6, Kcnab3, Kcnc2, Kcng3, Kcnh5, Kcnh7, Kcnip1, Kcnj10, Kcnj12, Kcnj16, Kcnj6, Kcnk10, Kcnk13, Kcnma1, Kcnn1, Kcnq1, Kcnq2, Kcnq3, Kcnt2, Kctd4, Kdr, Khdrbs2, Kiaa0930, Kiaa1549, Kiaa1958, Kif21b, Kif26b, Kifc3, Kirrel1, Kirrel3, Klf3, Klhl13, Klhl14, Klhl31, Klhl4, Klhl41, Klhl5, Kmt2a, Kmt5a, Ksr2, L1cam, Lama1, Lamp5, Larp6, Lcor, Lcorl, Ldb3, Ldhb, Ldlr, Ldlrad3, Lef1, Lekr1, Lfng, Lgi4, Lhx1, Lhx5, Limk1, Lin28b, Lmod3, Lonrf2, Lpar4, Lpp, Lratd1, Lrch2, Lrfn2, Lrig2, Lrp6, Lrrc39, Lrrc4b, Lrrc63, Lrrc7, Lrrc75b, Lrrn1, Lrrtm1, Lrrtm3, Lsmem1, Lss, Ly6g6c, Ly6g6e, Ly75, Lzts3, Mab21l1, Mab21l2, Macf1, Madcam1, Mafa, Mag, Magee1, Man2a1, Map2, Map3k2, Map3k5, Mapk10, Mapt, Marchf1, Marcks, Marcksl1, Masp1, Mast4, Matn1, Matn3, Matr3, Mb, Mblac2, Mbnl2, Mbnl3, Mcoln2, Mcub, Mdga1, Mdga2, Mdh2, Mdn1, Med16, Mef2c, Megf9, Meis1, Mfhas1, Mfsd4b3, Mgat5, Mgst3, Mib1, Mid1, Mien1, Mif, Minar1, Mis18a, Mlip, Mlnr, Mmd2, Mmp16, Mn1, Mpdz, Mpped1, Mrap, Mroh2a, Mrtfa, Ms4a12, Msh4, Mtcp1, Mtnr1a, Mvd, Mvk, Myadml2, Mybpc1, Mybph, Mycbp2 (PMID 32109520)
- Myh10, Myh3, Myl2, Myl3, Myl4, Mylk2, Myo16, Myo18b, Myo1b, Myo5a, Myo7b, Myo9a, Myod1, Myog, Myom1, Myom2, Myom3, Myoz2, Mypn, Myt1l, Nadk2, Nampt, Nap1l5, Napg, Nav1, Nav2, Nav3, Nbeal1, Ncald, Ncam2, Ncan, Ncoa2, Ndst4, Ndufa13, Ndufb6, Neb, Necab1, Nedd9, Nek10, Nell1, Nes, Neto1, Nexn, Nf1, Nfat5, Nfib, Nfil3, Ngf, Nkain1, Nkain2, Nkain3, Nkd2, Nkx2-2, Nkx6-1, Nkx6-2, Nlk, Noct, Notch2, Notch3, Nova1, Nova2, Nox4, Npas1, Nptx1, Nr1d1, Nr4a1, Nr5a2, Nrap, Nrg2, Nrgn, Nrip3, Nrk, Nrm, Nrsn2, Nrxn1, Nrxn2, Nrxn3, Ntm, Ntn1, Ntng1, Nup210l, Nwd2, Nxpe1, Nxph1, Nxph4, Oas1h, Obi1, Obscn, Ogn, Olfm1, Olfm2, Olfm3, Olig1, Olig2, Omd, Omg, Opcml, Oprl1, Oprm1, Oscp1, Osr2, Otp, Otud1, P2rx7, Pacsin3, Pak5, Pappa, Pappa2, Papss1, Paqr4, Parvg, Pc, Pcdh10, Pcdh17, Pcdh19, Pcdh7, Pced1b, Pclo, Pcsk5, Pde10a, Pde3a, Pde4d, Pde6a, Pde7b, Pde8b, Pdha1, Pdk2, Pdlim3, Pdlim5, Pdxk, Pdzrn3, Peli2, Pfkfb4, Pfkm, Pgap1, Pgc, Phc3, Phlpp1, Phyhipl, Piezo2, Pign, Pilrb2l3, Pkia, Pkp4, Plagl1, Plcxd3, Pld1, Pld6, Plin2, Plin3 (PMID 32109520)
- Plppr1, Plxdc2, Plxna2, Plxna4, Pmp2, Pnma3, Pnoc, Poc1a, Pou3f3, Ppara, Ppargc1a, Ppial4d, Ppp1cb, Ppp1r13b, Ppp1r1a, Ppp1r1b, Ppp1r3a, Ppp1r9a, Ppp2r3b, Ppp3cb, Ppp3r1, Prdm5, Prdm6, Prdm8, Prex1, Prex2, Prkag3, Prkca, Prkdc, Prlr, Prmt2, Prodh2, Prox2, Prrg1, Prss12, Prss56, Psd2, Psd3, Psd4, Psmb11, Psmc3, Ptar1, Ptbp2, Ptchd4, Ptgds, Ptk2b, Ptpn1, Ptpn4, Ptprd, Ptprg, Ptprm, Ptprz1, Pygm, Qpct, Rab33a, Rab3gap2, Rab6b, Rabgap1l, Rac3, Ralgapa2, Ralyl, Ranbp3l, Rangap1, Rap1a, Rap2c, Rapgef2, Raph1, Rasa3, Rasal2, Rasd2, Rasgef1c, Rasgrp2, Rbfox1, Rbfox2, Rbfox3, Rbm15, Rbm24, Rbm26, Rbm39, Rbm41, Rbms3, Rcan2, Rd3l, Reep1, Reep6, Relb, Rfk, Rftn1, Rfx3, Rgma, Rgs6, Rhoal1, Rhof, Rhoq, Ribc2, Ric1, Rims1, Rims2, Rims3, Rit2, Rnasek, Rnf150, Rnf152, Rnf169, Ro60, Robo1, Robo2, Robo3, Ror1, Rora, Rorb, Rph3a, Rpl17-ps16, Rpl17-ps17, Rpl24l1, Rpl27a, Rpl27al7, Rpl31, Rpl31l15, Rpl34-ps1, Rpl38l1, Rpl6-ps1, Rps10, Rps18l1, Rps19l1, Rps23, Rps23l1, Rps25, Rrad, Rsbn1, Rsph6a, Rspo2, Runx2, Rusc2, Rxfp2, Ryr1, Ryr3, S100b, Sacs, Sall3, Samd4a, Sars2, Scai, Scly, Scml2, Scn1a, Scn1b, Scn2a, Scn7a, Scn8a (PMID 32109520)
- Scn9a, Sdc3, Sdk2, Sec14l5, Selenov, Sema3c, Sema3e, Sema5b, Sema7a, Sergef, Serp2, Sertm1, Setx, Sgcd, Sh2b2, Sh3bp4, Sh3gl3, Sh3pxd2a, Shb, Shf, Shisa6, Shisa8, Shox2, Shroom2, Shroom4, Sidt1, Sik1, Sirpb3, Slc12a2, Slc13a3, Slc13a4, Slc16a6, Slc16a7, Slc17a4, Slc17a6, Slc17a8, Slc1a2, Slc1a3, Slc1a4, Slc1a6, Slc22a23, Slc22a6, Slc22a8, Slc24a3, Slc25a1, Slc25a18, Slc25a22, Slc25a4, Slc26a1, Slc26a7, Slc27a3, Slc29a1, Slc30a10, Slc30a3, Slc32a1, Slc35d3, Slc35f1, Slc35f2, Slc38a3, Slc38a5, Slc4a4, Slc4a7, Slc4a8, Slc5a11, Slc5a7, Slc6a1, Slc6a11, Slc6a12, Slc6a13, Slc6a2, Slc6a20a, Slc6a4, Slc6a7, Slc6a9, Slc7a1, Slc7a11, Slc7a14, Slc7a2, Slc7a5, Slc8a1, Slc8a3, Slc9b2, Slco1c1, Slfnl1, Slit2, Slitrk3, Smg1, Smndc1, Smyd1, Smyd5, Snca, Sncb, Snorc, Snta1, Sntb2, Sntg1, Snurf, Snx10, Snx16, Snx29, Sorbs1, Sorcs1, Sorcs2, Sox10, Sox5, Spata3, Specc1, Spef2, Spink13, Spock3, Spon1, Spred2, Sptb, Sptbn1, Srebf2, Srgap1, Srgap2, Srgn, Srl, Srm, Sst, St3gal5, St6gal2, St7, St8sia4, St8sia5, Stk32b, Stmn2, Stmn3, Stmn4, Stum, Stx1b, Stx7, Sufu, Sulf1, Sult2b1, Svep1, Svil, Syn1, Syn2, Syngr3, Synj2, Synpo2, Synpo2l, Synpr, Syt12, Syt14, Syt2, Syt3, Sytl1 (PMID 32109520)
- Tafa2, Tagln, Tal1, Tal2, Tbc1d22a, Tbc1d24, Tbc1d25, Tbc1d32, Tbcel, Tbl3, Tbr1, Tcap, Tceal5, Tceal6, Tcf24, Tcf4, Tcfl5, Tdrd3, Tead1, Tecr, Tecrl, Tenm4, Tex101, Tfap2d, Tfb1m, Tfrc, Tgfb1i1, Thbs1, Thsd7a, Thsd7b, Tinagl1, Tln1, Tln2, Tmc2, Tmcc1, Tmeff1, Tmem131, Tmem132c, Tmem132d, Tmem132e, Tmem170b, Tmem182, Tmem196, Tmem245, Tmem45a2, Tmem65, Tmod1, Tmod2, Tmsb10, Tmtc1, Tmtc3, Tnfaip6, Tnfrsf19, Tnks, Tnmd, Tnnc1, Tnnc2, Tnni1, Tnnt1, Tnnt2, Tnnt3, Tnpo1, Tns1, Tomm40, Top2a, Tp73, Tpi1, Tpm2, Trabd2b, Trdn, Trem2, Trhde, Trim15, Trim55, Trim58, Trim62, Trim67, Trim72, Trio, Trpc7, Trpm6, Trps1, Trpv2, Trpv4, Ttbk2, Ttc9b, Ttyh2, Tuba1a, Tuba1b, Tuba1c, Tuba8, Tubb2a, Tubb2b, Tubb3, Tubb4a, Tubb5, Tubb6, Tvp23a, Txlnb, Uba6, Ube2e2, Ube2ql1, Ube3d, Ubl3, Ubn2, Ubr2, Ubr4, Ucma, Uevld, Ugt8, Uhrf1, Unc13a, Unc13c, Unc45b, Uncx, Uprt, Usp34, Usp5, Usp9x, Ust, Slc22a28, Utrn, Vac14, Vamp5, Vav3, Vgll3, Vim, Vma21, Vom2r37, Vps13a, Vps36, Vsnl1, Vstm2b, Vti1a, Vtn, Vwa1, Vwc2l, Vxn, Wdfy3, Wdr25, Wdr44, Wnk1, Wnt6, Wnt7a, Wnt7b, Wnt9b, Wwtr1, Xirp1, Xirp2, Xk (PMID 32109520)
- Xkr4, Xylt1, Yap1, Ythdf3, Zar1, Zbtb12, Zbtb3, Zbtb37, Zc2hc1a, Zc3h12a, Zcchc7, Zdbf2, Zeb2, Zfhx4, Zfp143, Zfp236, Zfp385b, Zfp385d, Zfp521, Zfp618, Zfp703, Zfp758, Zfp804a, Zfp804b, Zfp827, Zic1, Zic2, Zic4, Zmat3, Zyg11a, Zyx, Zzef1 (PMID 32109520)
- Abcb4, Acly, Acox2, Acsm5, Adra2a, Aldoart2, Angptl4, Anxa13, Anxa8, Apof, Aqp9, Arhgef19, Bbox1, Bhmt2, Ccn2, Cited2, Cldn1, Cmah, Ctnnb1, Cyp17a1, Cyp4f4, Dhcr7, Eif4ebp2, Emp1, F11, Fam117b, Fasn, Fgf2, Fmo3, Foxa1, Gamt, Gckr, Glyat, Gucy2c, Gys2, Hmgcs2, Il6r, Impa2, Iqce, Kcnk5, Khk, Klkb1, Kng2, Lox, Lrrc47, Marveld1, Mfsd2a, Mical2, Mlc1, Mtarc1, Npy, Onecut1, Pabpc4l, Pah, Pfkfb1, Popdc2, Prodh1, Prom1, Prss8, Ptgis, Scd, Serpina5, Slc25a47, Slc2a5, Slc37a4, Slurp2, Srd5a1, Srd5a2, St6gal1, Sult2a6, Synrg, Thrsp, Tkfc, Tmem19, Tmem255b, Trpm2, Ugt2a1, Unc5cl, Vkorc1, Wnt4, Zap70, Zfp354a (PMID 21724226)

2,3,7,8-tetrachlorodibenzofuran results in increased expression of mRNA:
- Abraxas2, Acer1, Acrbp, Acsm3, Acy3, Mapda, Adam33, Aftph, Agr3, Ahrr, Ahsp, Aicda, Airim, Akirin1, Aldh1a1, Aldh1a3, Aldh1a7, Amigo2, Ankef1, Ankrd54, Ano1, Arhgef25, Arid4b, Armcx2, Armcx3, Armcx5, Armcx6, Arpc5l, Arrdc1, Art4, Asah1, Ascl1, Asic4, Asns, Atp5mk, Atp6ap1l, Atp6v1b1, Avp, B3galt1, Qtgal, Bbs10, Bloc1s2, Bloc1s6, Bmp15, Bmp3, Borcs7, Btc, Btg1, Btg2, C2cd4b, Miso1, C4a, Cage1, Capn10, Capn8, Catsperg, Cbx7, Cbx8, Ccdc107, Cfap263, Ccdc117, Ccdc137, Drc12, Ccdc154, Ccdc174, Ccdc74a, Ccpg1, Cd4, Cd55, Cdc25b, Cdc26, Cdc6, Cdhr1, Cdk20, Cdkn2b, Ceacam1, Cebpg, Cep44, Cetn4, Cfap300, Cfap53, Chrm4, Chrna9, Clba1, Cldn23, Cldn3, Cldn9, Clk1, Clxn, Cmtm6, Cnga1, Cnpy4, Colec10, Colec11, Cox17, Cox6b2, Cplx3, Creb3l4, Crlf1, Crtc1, Cyb5d1, Cyp2t1, Cyp4b1, Cyp4f5, Cyp7a1, Ddit3, Ddx3y, Dhrs7, Dmrta1, Dmrta2, Dnaaf10, Dnah1, Dnajb9, Dnajc28, Dnajc3, Dnajc30, Dnal1, Dnttip2, Dorip1, Dsg3, Eef1g, Eif4e3, Elf3, Elob, Elovl3, Emb, Emc6, Epcam, Ercc5, Erich5, Esco1, Esf1, Etaa1, Etfrf1, Exoc3l2, Exog, F11r, Fam169b, Fam193b, Fam241b, Fance, Fbxl6, Fbxo4, Fbxo44, Fcna, Fetub, Flywch2, Fmo5, Fpgt, Ftcd (PMID 32109520)
- Ftl1, Fuz, Fxyd1, Fxyd6, Fyttd1, Gabre, Galm, Galnt12, Garin5a, Ginm1, Gipr, Glrx, Gnas, Gnl3, Gnpda2, Gramd1c, Gsta3l1, Gstp1, Gstz1, Gtf2e2, Gtf2h4, Gtpbp3, H2bc21, Hacd4, Hba-a3, Hepacam2, Hexb, Hoxb9, Hsd11b1, Hspb8, Htatsf1, Idua, Ier5, Ihh, Il11ra1, Il23a, Inha, Inpp4a, Inpp5j, Ints8, Drc10, Irf6, Irf9, Irx6, Itih1, Jtb, Kansl2, Kcp, Kel, Kirrel2, Klhl17, Klhl33, Krt10, Krt13, Krt26, Krt4, Krt5, Krt80, Lamtor1, Large2, Lcn12, Leng1, Leng8, Lhfpl5, Lrrc10b, Lrrc56, Lrrc57, Ly6h, Lztfl1, Macrod1, Map10, Mapk8ip3, Marchf2, Mbd4, Mdfi, Mef2b, Mest, Mettl1, Mettl21a, Mfap2, Mgp, Mia2, Mis12, Morn4, Mpdu1, Mpg, Mreg, Mrfap1, Mrpl47, Mrps10, Mrps26, Mss51, Mterf2, Mtrf1l, Muc4, Mx1, N4bp2l1, Hemk2, Ndufb11, Ndufs5, Rmp64, Neu3, Neurl1, Neurod4, Ngrn, Nhlh1, Nhlh2, Nkap, Noc3l, Nop53, Nox1, Nr2c2ap, Nradd, Nrtn, Nufip2, Nxnl2, Ociad2, Ogfod2, Ogfrl1, Ogt, Optc, Pacc1, Padi1, Pak2, Pam, Pde6c, Pdyn, Pdzk1, Perp, Pfdn6, Phox2a, Pigh, Pigv, Pigx, Pih1d2, Pim2, Pim3, Pir, Pkd2l1, Pkdcc, Pla2g2a, Pla2g2c, Pla2g2f, Pla2g4f, Plagl2, Plek2, Pnp, Polr1g, Pou1f1, Ppat (PMID 32109520)
- Ppia, Ppp1r14a, Prr15, Prr15l, Prxl2a, Psph, Ptrh2, Pxmp4, Rab26, Rad17, Rasa4, Rassf6, Rbbp4, Rbpjl, Rem2, Rgs16, Rgsl1, Rhbdl2, Rhbdl3, Rhov, Rhpn2, Riiad1, Rmi1, Rnf168, Rnf207, Rnf208, Rpe, Rpl10l, Rpl21, Rpl22l1, Rpl26, Rps10l1, Rps15a, Rps17, Rps18, Rps24, Rpusd1, Rrp8, Rsl1, Rsph9, Rsrp1, RT1-Da, Rtl4, Rxrg, Rybp, S100a16, Samd15, Sbspon, Scand1, Scg5, Sec11a, Selenof, Septin12, Sertad2, Sertad3, Sfr1, Sft2d2, Sh3gl1, Siae, Six1, Six4, Six6, Slc12a5, Slc22a18, Slc23a4, Slc25a43, Slc27a2, Slc30a8, Slc35a3, Slc38a4, Slc39a13, Slc44a4, Slc6a14, Slc9a3, Slc9a8, Smarcd2, Smim22, Snx21, Snx25, Socs1, Socs3, Sp100, Spa17, Spag17, Spata24, Spint2, Sprr1a, Srcin1, Srpk3, Ssb, Ssmem1, Sspo, Stab1, Stfa3, Stk32a, Stpg1, Sumo2, Sumo4, Svip, Swt1, Syt17, Tac1, Tbata, Tbpl1, Tcf21, Tcim, Tef, Tfam, Thrb, Tia1, Tjp3, Tkfc, Tle2, Tma7, Tmc4, Tmco1, Tmed10, Tmem154, Tmem170a, Tmem185b, Vma12, Tmem231, Tmem35a, Tmem42, Tmprss6, Tmprss7, Tmt1a, Tnfsf8, Tpd52, Trappc6a, Trim17, Tspan6, Tspear, Ttc39c, Ttll9, Tysnd1, Tyw1, Ube2b, Ubxn10, Ubxn2b, Ubxn6, Uqcc2, Ush1g, Utp3, Vps37a, Vps37d, Vwa3a, Wdr97, Yipf4, Yy1 (PMID 32109520)
- Chchd2l2, Zbtb44, Zcrb1, Zfp105, Zfp113, Zfp260, Zfp280b, Zfp300, Zfp394, Zfp414, Zfp418, Zfp46, Zfp467, Zfp473, Zfp764, Zfp799, Zfp964, Zmynd12, Znf660, Znf768, Znhit2, ZSCAN29 (PMID 32109520)
- Apbb2, Ereg, Pou3f1, Scn4b, Tiparp (PMID 24046277)
- Cyp1b1, Jup, Nfe2l2, Nqo1 (PMID 20951181)
- Aldh3a1, Ceacam4, Cyp3a62 (PMID 21724226)
- Cyp1a1, Cyp1a2 (PMID 20705892)

2,3,7,8-tetrachlorodibenzofuran affects the expression of mRNA:
- Adgrg6, B3gat1, Col14a1, Greb1, Grhl1, Hbb-b1, Hmgb1-ps3, Lrfn5, Msi2, Ptpn5, Rhoxf2b, Rps18l3, Rps2, Rps21-ps1, Rps27a-ps1, Sfmbt1, Sycp1, Syn3, Usp12, Wasf3 (PMID 32109520)

2,3,7,8-tetrachlorodibenzofuran results in increased activity of protein:
- Cyp1a1, Cyp1a2 (PMID 20705892)
- Ahr (PMID 25654323)

2,3,7,8-tetrachlorodibenzofuran analog results in increased activity of protein:
- Ahr (PMID 28669845)

2,3,7,8-tetrachlorodibenzofuran binds to protein:
- Ahr (PMID 15071172)

2,3,7,8-tetrachlorodibenzofuran results in increased expression of protein:
- Cyp1a1 (PMID 25654323)

Interactions in context:
- 2,3,7,8-tetrachlorodibenzofuran binds to and results in increased activity of AHR protein (PMID 12850102, 20634293)
- 2,3,7,8-tetrachlorodibenzofuran promotes the reaction [AHR protein binds to ARNT protein] (PMID 20951181)
- 2,3,7,8-tetrachlorodibenzofuran promotes the reaction [AHR protein binds to CYP1A1 promoter] (PMID 20951181)
- 2,3,7,8-tetrachlorodibenzofuran results in increased localization of and results in increased degradation of AHR protein (PMID 20951181)
- 2-methyl-2H-pyrazole-3-carboxylic acid (2-methyl-4-o-tolylazophenyl)amide inhibits the reaction [2,3,7,8-tetrachlorodibenzofuran binds to and results in increased activity of AHR protein] (PMID 20634293)
